MNXR164874: phosphoinositide phospholipase C

Reaction: 1D-myo-inositol 1,4,5-trisphosphate + 2-(5Z,8Z,11Z,14Z-eicosatetraenoyl)-glycerol + H(+) = 2-arachidonoyl-sn-glycero-3-phospho-D-myo-inositol 4,5-bisphosphate + H2O
Mass and charge balanced.
Compounds:
- 1D-myo-inositol 1,4,5-trisphosphate (MNXM1103971; chebi:203600), C6H9O15P3, charge -6, SMILES O=P([O-])([O-])O[C@@H]1[C@H](O)[C@H](O)[C@@H](OP(=O)([O-])[O-])[C@H](OP(=O)([O-])[O-])[C@H]1O
- 2-(5Z,8Z,11Z,14Z-eicosatetraenoyl)-glycerol (MNXM1167; chebi:52392), C23H38O4, charge 0, SMILES CCCCC/C=C\C/C=C\C/C=C\C/C=C\CCCC(=O)OC(CO)CO
- H(+) (MNXM1; mnx:PROTON), H, charge 1, SMILES [H+]
- 2-arachidonoyl-sn-glycero-3-phospho-D-myo-inositol 4,5-bisphosphate (MNXM819433; metacycM:CPD-22224), C29H46O18P3, charge -5, SMILES CCCCC/C=C\C/C=C\C/C=C\C/C=C\CCCC(=O)O[C@H](CO)COP(=O)([O-])O[C@@H]1[C@H](O)[C@H](O)[C@@H](OP(=O)([O-])[O-])[C@H](OP(=O)([O-])[O-])[C@H]1O
- H2O (WATER; mnx:WATER), H2O, charge 0, SMILES [H]O[H]
EC numbers: 3.1.4.11 (phosphoinositide phospholipase C)

The same reaction in each source database:
- MetaCyc RXN-20519: 2-arachidonoyl-sn-glycero-3-phospho-D-myo-inositol 4,5-bisphosphate + H2O => 2-arachidonoylglycerol + D-myo-inositol (1,4,5)-trisphosphate + H+
